Mechanism of Resistance towards EGFRi in Mesenchymal EGFR-Mutant Lung Cancer Cells towards EGFRi
From “high” ZEB1 to “low” B-cell lymphoma 2-interacting mediator of cell death (BIM)—an epithelial-mesenchymal transition (EMT)-associated drug resistance pathway elucidated. Fabrizio Marcucci, et al. J Thorac Dis. 2019 Jan;11(1):1-5. PMC6384390, F1

Mechanism of Resistance towards EGFRi in Mesenchymal EGFR-Mutant Lung Cancer Cells towards EGFRi. EGFR-mutant lung cancers are constituted, to varying degrees, by tumor cells of predominantly epithelial phenotype, and lung cancer cells of predominantly mesenchymal phenotype. Cells with predominantly mesenchymal phenotype express high levels of the EMT transcriptional regulator ZEB1. ZEB1 binds directly to the promoter of the gene encoding the antiapoptotic protein B and represses its transcription. Low levels of BIM promote resistance to EGFRi and, possibly also to other antitumor drugs. Lung cancer cells with a predominantly epithelial phenotype express unrepressed levels of BIM and promote apoptosis towards EGFRi. BIM, BCL-2-interacting mediator of cell death; EGFR, epidermal growth factor receptor; EGFRi, EGFR inhibitor(s); EMT, epithelial-mesenchymal transcription.

Possible Homo sapiens genes, matched automatically to the figure's text: ZEB1, BCL2L11, EGFR
